A pathway curated in 5 organisms.

Members:
- Phosphoenolpyruvate phosphomutase (EC 5.4.2.9), 2 proteins: phosphoenolpyruvate + H(+) = 3-phosphonopyruvate
- Methylphosphonate synthase (EC 1.13.11.73), 1 protein: 2-hydroxyethylphosphonate + O2 = methylphosphonate + hydrogencarbonate + H(+)
- Bifunctional 2-aminoethylphosphonate cytidylyltransferase/aminotransferase (EC 2.7.7.107, 2.6.1.37), 1 protein: (2-aminoethyl)phosphonate + CTP = CMP-(2-aminoethyl)phosphonate + diphosphate; (2-aminoethyl)phosphonate + pyruvate = phosphonoacetaldehyde + L-alanine
- 2-aminoethylphosphonate cytidylyltransferase (EC 2.7.7.107), 1 protein: (2-aminoethyl)phosphonate + CTP = CMP-(2-aminoethyl)phosphonate + diphosphate

Pathway: phosphonate biosynthesis (phosphorus metabolism).
